EC 1.14.11.11, hyoscyamine (6S)-dioxygenase (SABIO-RK enzyme)
Other names: L-hyoscyamine,2-oxoglutarate:oxygen oxidoreductase ((6S)-hydroxylating); hyoscyamine 6beta-hydroxylase; hyoscyamine 6beta-dioxygenase; hyoscyamine 6-hydroxylase
Class: Oxidoreductases > Acting on paired donors with incorporation of molecular oxygen > With 2-oxoglutarate as one donor, and incorporation of one atom of oxygen into each donor

Reactions measured:
- O2 + 2-Oxoglutarate + L-Hyoscyamine <-> H2O + CO2 + Succinate + (6S)-Hydroxyhyoscyamine
- O2 + 2-Oxoglutarate + L-Hyoscyamine <-> CO2 + Succinate + (6S)-Hydroxyhyoscyamine
- O2 + 2-Oxoglutarate + 6,7-Dehydrohyoscyamine <-> CO2 + Succinate + Scopolamine
- O2 + 2-Oxoglutarate + (6S)-Hydroxyhyoscyamine <-> H2O + CO2 + Succinate + Scopolamine